VPS24 (SGD:S000001524)
Organism: Saccharomyces cerevisiae S288C
Type: Gene Ontology causal activity model

Annotated activities:
- VPS24 acts in late endosome to vacuole transport [PMID 9606181]
- VPS24 acts in ATP export [PMID 26585826]
- VPS24 acts in intralumenal vesicle formation [PMID 19234443]
- VPS24 has no recorded molecular function [GO_REF:0000015]
Other statements:
- VPS24 (located in cytoplasm) [PMID 9606181]
- VPS24 (located in cytosol) [PMID 26928762]
- VPS24 (part of ESCRT III complex) [PMID 12194857]